deoxymiroestrol
Homo sapiens, Comparative Toxicogenomics Database, MeSH C406602

Interactions in context:
- deoxymiroestrol binds to and results in increased activity of ESR1 protein (PMID 15876408)
